IL3 (Homo sapiens): relations recorded in Comparative Toxicogenomics Database
This database curates links between chemicals and genes. Its gene-to-gene pairs are inferred by rule, often only because both genes are linked to the same chemical, so the cited papers may not show a direct effect.

IL3 changes the state of AKT1; RPS6.
IL3 controls expression of CCR3; IL5RA; LAT2.
IL3 has its expression controlled by IL10 [PMID 16173061].
IL3 has its state changed by CA1 [PMID 1530641, 23720494]; EGF [PMID 1502195, 1530641]; HSPA1B [PMID 1530641, 16513158]; IFNA1 [PMID 1530641, 16005709]; IFNA13 [PMID 1530641, 16005709]; IFNG [PMID 1530641, 19306086]; IL1A [PMID 1502195, 1530641, 9278552]; IL1B [PMID 1502195, 1530641]; IL4 [PMID 10820229]; IL6 [PMID 1530641, 16513158, 20471814, 21333594]; LEP [PMID 1530641, 10965932]; MCOLN1 [PMID 1530641, 20864526]; MIR182 [PMID 1530641, 22045813]; MIR183 [PMID 1530641, 22045813]; MIR96 [PMID 1530641, 22045813]; NBDY [PMID 1530641, 23720494]; NGB [PMID 1530641, 19154338]; PPCDC [PMID 1530641, 23720494]; PSEN1 [PMID 1530641, 21239495]; SLC11A2 [PMID 1530641, 19306086]; SLC30A1 [PMID 1530641, 18615482]; SLC30A2 [PMID 1530641, 17065149, 17126599, 17349999, 19494234, 19496757]; SLC30A3 [PMID 1530641, 17349999]; SLC30A5 [PMID 1530641, 17234632]; SLC30A8 [PMID 1530641, 16984975].
IL3 has its state changed by SLC39A1 [PMID 1530641, 11301334, 12888280, 14525987, 15322118, 17126599 and 1 more]; SLC39A4 [PMID 1530641, 12801924, 14709598, 15322118, 17126599, 17202136]; SLC39A6 [PMID 1530641, 12839489, 17126599, 18272141]; SLC39A8 [PMID 1530641, 18390834]; TNF [PMID 1530641, 7532385, 16513158, 19306086]; TRPM7 [PMID 1530641, 30770447]; TRPV5 [PMID 1530641, 23968883]; TRPV6 [PMID 1530641, 21146870].
IL3 is affected by 4-hydroxynon-2-enal [PMID 12419474]; Delta(9)-tetrahydrocannabinol [PMID 26733986]; N-acetyl-L-cysteine [PMID 26138014]; Resveratrol [PMID 23224687, 23557933]; Zinc deficiency [PMID 16979875]; aflatoxin B1 [PMID 27153756]; alclometasone dipropionate [PMID 11407316]; all-trans-retinoic acid [PMID 10224351]; aspartame [PMID 31655124]; beclomethasone [PMID 11167953]; benzo[a]pyrene [PMID 27901495]; betamethasone valerate [PMID 11407316]; bis(2-chloroethyl) sulfide [PMID 33491125]; cadmium dichloride [PMID 26138014]; corticosteroid hormone [PMID 10224351]; dexamethasone [PMID 10596698]; emamectin benzoate [PMID 36269090]; ethanol [PMID 26733986]; hydralazine [PMID 17183730]; ionomycin; methotrexate [PMID 17400583]; paracetamol [PMID 26690555]; phenylarsine oxide [PMID 11544337]; phorbol 13-acetate 12-myristate [PMID 16979875]; tacrolimus hydrate [PMID 11407316].
IL3 is affected by tert-butyl hydroperoxide [PMID 12419474]; theophylline [PMID 10596698]; valproic acid [PMID 17183730]; wortmannin [PMID 11544337, 23001822].